CP-195543
Type: synthetic organic

Targets:
- BLT1 receptor [LTB4R] (antagonist; pKi 8.2; human; PMID 9618393)
- BLT1 receptor [LTB4R] (antagonist; pIC50 8.6; human; PMID 9618393)
- BLT2 receptor [LTB4R2] (agonist, partial agonist; pEC50 5.0; human; PMID 11278893)
- BLT2 receptor [LTB4R2] (antagonist; pIC50 6.0; human; PMID 11278893)